KLHL20: pathway-derived functional interactions
Reactome functional interaction network. Organism: Homo sapiens.

KLHL20 is acted on by [activation] RAC1.
KLHL20 is acted on by [catalysis] COPS2, COPS3, COPS4, COPS5, COPS6, COPS7A, COPS7B, COPS8, GPS1.
KLHL20 is functionally linked, without direction, to [same complex, shared input] CAND1, CCDC22, COMMD1, NEDD8, UBE2M.
KLHL20 is functionally linked, without direction, to [same complex] CUL3, RBX1.